SOD1 (Homo sapiens): relations recorded in Recon X
Pathway Commons derived these pairs by rule from the database's reactions. Any PMIDs belong to those reactions, and may not test the pair.

SOD1 catalyses a step that precedes the step catalysed by ABTB2 [PMID 1332049, 1657986, 3889846, 12054464]; CAT [PMID 1332049, 1657986, 2853161, 3889846, 8769411, 10666617 and 6 more]; DHFR [PMID 1332049, 3889846, 11569919, 16143537]; EPX [PMID 1332049, 2853161, 3889846, 10464338]; GPX2 [PMID 807573, 1332049, 1904126, 2853161, 3457020, 3532102 and 14 more]; GPX4 [PMID 1332049, 3889846, 15802613, 17015272, 17015273]; HMGCS1 [PMID 1332049, 1643670, 3889846, 8343533, 16087479, 16756494 and 1 more]; HMGCS2 [PMID 1332049, 1643670, 3889846, 8343533, 16087479, 16756494 and 1 more]; MPO [PMID 1332049, 3889846, 8824885, 9665099, 10600166, 10753880 and 2 more]; PNPO [PMID 1332049, 3889846, 6380540, 15182361]; PRDX6 [PMID 807573, 1332049, 1904126, 3457020, 3532102, 3889846 and 14 more].
SOD1 controls consumption of superoxide [PMID 1332049, 1904126, 2853161, 3532102, 3889846, 5389100 and 6 more].
SOD1 controls production of hydrogen peroxide [PMID 1332049, 1904126, 2853161, 3532102, 3889846, 5389100 and 7 more].